# TDP2
Organism: Homo sapiens

Complexes listed under this subunit:
TDP2 x2 [PDB; PDB:5ino, PDB:5j3p]